Deferitazole Magnesium (USAN)
KEGG drug D10389

Properties:
Formula: C18H24NO7S. MgHO
Exact mass: 439.1151
Mol weight: 439.77

Efficacy:
Antidote (iron), Chelating agent

Interactions:
DDI search

Class:
Vitamin and mineral
DG01692  Chelator
DG01691  Iron chelator

Classification:
Drug groups > Vitamin and mineral > DG01692  Chelator > DG01691  Iron chelator > DG01736  Deferitazole

Comment:
Treatment of transfusional iron overload
Chemical structure group: DG01736

Cross-references:
CAS: 1173092-59-5
PubChem: 172232482
